Sgpl1: innate immunity interactions
Curated in InnateDB. Organism: Mus musculus.

Foxa1 physically associates with Sgpl1 promoter (physical association; Sgpl1 DNA). chromatin immunoprecipitation assay, hepatoma cell line, PMID 14521963